Ortholog: myosin V
KEGG ortholog K10357
Symbol: MYO5

Pathways
- Motor proteins (map04814)
- Pathogenic Escherichia coli infection (map05130)

Diseases
- Progressive familial intrahepatic cholestasis (H00624)
- Congenital diarrhea (H01174)
- Griscelli syndrome (H02022)

Functional classification
- KEGG Orthology (KO) > Brite Hierarchies > Protein families: genetic information processing > Messenger RNA biogenesis
- KEGG Orthology (KO) > Brite Hierarchies > Protein families: genetic information processing > Membrane trafficking
- KEGG Orthology (KO) > Brite Hierarchies > Protein families: genetic information processing > Mitochondrial biogenesis
- KEGG Orthology (KO) > Brite Hierarchies > Protein families: signaling and cellular processes > Cytoskeleton proteins
- Messenger RNA biogenesis > Eukaryotic type > mRNA surveillance and transport factors > Factors involved in mRNA localization > Cargo complex
- Messenger RNA biogenesis > Eukaryotic type > mRNA surveillance and transport factors > mRNA cycle factors > P-body specific factors
- Membrane trafficking > Others > Actin-binding proteins > Myosins
- Mitochondrial biogenesis > Mitochondrial quality control factors > Mitochondrial dynamics > Retention of mitochondria
- Cytoskeleton proteins > Eukaryotic cytoskeleton proteins > Actin filaments / Microfilaments > Actin-binding proteins > Myosins

Genes in model organisms
- Homo sapiens (human): MYO5A, MYO5B, MYO5C
- Mus musculus (house mouse): Myo5a, Myo5b, Myo5c
- Drosophila melanogaster (fruit fly): didum
- Caenorhabditis elegans (nematode): hum-2
- Saccharomyces cerevisiae (budding yeast): MYO4, MYO2
- Arabidopsis thaliana (thale cress): XIB, XIA, XIC, MYA1, XIE, XIG, XIF, XID, XIJ, VIIIB, XIH, XI-I, XIK, MYA2, ATM2
- Rattus norvegicus (rat): Myo5a, Myo5b, Myo5c
- Danio rerio (zebrafish): myo5aa, myo5c, myo5ab, myo5b, si:dkey-110c1.10
- Schizosaccharomyces pombe (fission yeast): myo52, myo51

Cross-references
- GO: 0000146

References
- Mehta AD et al. Myosin-V is a processive actin-based motor. Nature 400:590-3 (1999) doi:10.1038/23072
- Swiatecka-Urban A et al. Myosin Vb is required for trafficking of the cystic fibrosis transmembrane conductance regulator in Rab11a-specific apical recycling endosomes in polarized human airway epithelial cells. J Biol Chem 282:23725-36 (2007) doi:10.1074/jbc.M608531200
- Munchow S et al. Association of the class V myosin Myo4p with a localised messenger RNA in budding yeast depends on She proteins. J Cell Sci 112 ( Pt 10):1511-8 (1999)
- Rossi G and Brennwald P. Yeast homologues of lethal giant larvae and type V myosin cooperate in the regulation of Rab-dependent vesicle clustering and polarized exocytosis. Mol Biol Cell 22:842-57 (2011) doi:10.1091/mbc.E10-07-0570
